L-tryptophan biosynthesis in Methanosarcina mazei (strain ATCC BAA-159 / DSM 3647 / Goe1 / Go1 / JCM 11833 / OCM 88) (Methanosarcina frisia)

Class: Amino-acid biosynthesis

Sub-pathway: L-tryptophan from chorismate
Step 2 of 5: Anthranilate phosphoribosyltransferase, gene trpD (MM_2820), UniProt Q8PT97, EC 2.4.2.18
  N-(5-phospho-beta-D-ribosyl)anthranilate + diphosphate = 5-phospho-alpha-D-ribose 1-diphosphate + anthranilate [RHEA:11768]
  Cofactors: Mg(2+)
  Function: Catalyzes the transfer of the phosphoribosyl group of 5-phosphorylribose-1-pyrophosphate (PRPP) to anthranilate to yield N-(5'-phosphoribosyl)-anthranilate (PRA).
  Evidence for the pathway: by sequence model
Step 3 of 5: N-(5'-phosphoribosyl)anthranilate isomerase 1, gene trpF1 (MM_2819), UniProt Q8PT98, EC 5.3.1.24
  N-(5-phospho-beta-D-ribosyl)anthranilate = 1-(2-carboxyphenylamino)-1-deoxy-D-ribulose 5-phosphate [RHEA:21540]
Step 3 of 5: N-(5'-phosphoribosyl)anthranilate isomerase 2, gene trpF2 (MM_3314), UniProt Q8PRX4, EC 5.3.1.24
  N-(5-phospho-beta-D-ribosyl)anthranilate = 1-(2-carboxyphenylamino)-1-deoxy-D-ribulose 5-phosphate [RHEA:21540]
Step 5 of 5: Tryptophan synthase alpha chain, gene trpA (MM_2821), UniProt Q8PT96, EC 4.2.1.20
  (1S,2R)-1-C-(indol-3-yl)glycerol 3-phosphate + L-serine = D-glyceraldehyde 3-phosphate + L-tryptophan + H2O [RHEA:10532]
  Function: The alpha subunit is responsible for the aldol cleavage of indoleglycerol phosphate to indole and glyceraldehyde 3-phosphate.
  Evidence for the pathway: by sequence model
Step 5 of 5: Tryptophan synthase beta chain 1, gene trpB1 (MM_2822), UniProt Q8PT95, EC 4.2.1.20
  (1S,2R)-1-C-(indol-3-yl)glycerol 3-phosphate + L-serine = D-glyceraldehyde 3-phosphate + L-tryptophan + H2O [RHEA:10532]
  Cofactors: pyridoxal 5'-phosphate
  Function: The beta subunit is responsible for the synthesis of L-tryptophan from indole and L-serine.
Step 5 of 5: Tryptophan synthase beta chain 2, gene trpB2 (MM_0337), UniProt Q8Q001, EC 4.2.1.20
  (1S,2R)-1-C-(indol-3-yl)glycerol 3-phosphate + L-serine = D-glyceraldehyde 3-phosphate + L-tryptophan + H2O [RHEA:10532]
  Cofactors: pyridoxal 5'-phosphate
